Complex: EGFR-SNX2 complex
Species: Homo sapiens
Database: CORUM
Description: In extracts from cells overexpressing EGF receptors and the various sorting nexins, it was found that SNX1 and SNX1A were readily detected in EGF receptor immunoprecipitates. SNX2 and SNX4 were detected, but to a lesser degree, and SNX3 was undetectable. SNX2 = splice variant/isoform;
Functions: epidermal growth factor receptor binding; epidermal growth factor receptor signaling pathway
Cell line: human SNX expressed in COS7 cells
Purification: coimmunoprecipitation; western blot
Reference: PMID 9819414

Subunits (2):
- EGFR (epidermal growth factor receptor): Epidermal growth factor receptor
- SNX2 (sorting nexin 2): Sorting nexin-2
